# L-glutamate,2-oxoglutarate:oxygen oxidoreductase (3R-hydroxylating)
KEGG reaction R12663

## Equation
L-Glutamate + 2-Oxoglutarate + Oxygen <=> (3R)-3-Hydroxy-L-glutamate + Succinate + CO2

## Compounds
  Oxygen (C00007, O2)
  CO2 (C00011, CO2)
  L-Glutamate (C00025, C5H9NO4)
  2-Oxoglutarate (C00026, C5H6O5)
  Succinate (C00042, C4H6O4)
  (3R)-3-Hydroxy-L-glutamate (C22314, C5H9NO5)

## Enzymes
  L-glutamate 3(R)-hydroxylase (EC 1.14.11.76)
